SynGO synapse annotation of Chrna7
GO-CAM causal activity model. Organism: Mus musculus.
Rationale: Detection of nAchRs subunits in sub synaptic fractions of rodent striatal synaptosomes with Western Blot 22/11/2017 Pim - The authors mention enrichment of AZ, but I allow annotation to the less specific term presynaptic membrane to reflect the dirty nature of the preparation. - Based on the known transmembrane topology of the protein, the "integral component of ... membrane" term was chosen.. Experimental description: The animals used in this work were male Wistar rats (10-14 weeks old) and male C57BL/6 mice (10-12 weeks old) obtained from Charles River (Barcelona, Spain).
Gene products: Chrna7

Annotated activities:
1. activity of Chrna7 [PMID 24607281]
   occurs in: presynaptic membrane (part of striatum) [PMID 24607281]